MNXR205028: reaction in the MetaNetX namespace

Reaction: PMF [side 1] + Histidyl-Phenylalanyl-Arginine [side 1] = PMF [side 2] + Histidyl-Phenylalanyl-Arginine [side 2]
Mass and charge balanced. Transport between compartments.
Compounds:
- PMF (MNXM01; mnx:PMF), H, charge 1, SMILES [H+]
- Histidyl-Phenylalanyl-Arginine (MNXM1560622; vmhM:hisphearg), C21H31N8O4, charge 1, SMILES [H]/N=C(/N)NCCCC(N=C(O)C(CC1=CC=CC=C1)N=C(O)C([NH3+])CC1=CN=CN1)C(=O)O

The same reaction in each source database:
- VMH HISPHEARGt: h [extracellular] + Histidyl-Phenylalanyl-Arginine [extracellular] => h [cytosol] + Histidyl-Phenylalanyl-Arginine [cytosol]
